A human disease entry

Genes
- PSMB8 (proteasome 20S subunit beta 8)

Pathways
- Proteasome (hsa03050)

The disease described above: Autoinflammation lipodystrophy and dermatosis syndrome
KEGG disease H01741
Also called: Proteasome associated autoinflammatory syndromes (PRAAS); Chronic atypical neutrophilic dermatosis with lipodystrophy and elevated temperature (CANDLE) syndrome; Joint contractures, muscle atrophy, microcytic anemia, and panniculitis-induced lipodystrophy (JMP); Japanese autoinflammatory syndrome with lipodystrophy (JASL)
Category: Immune system disease

Autoinflammation lipodystrophy and dermatosis syndrome (ALDD) is a systemic inflammatory condition characterized by recurrent episodes of fever, cutaneous lesions, lipodystrophy, and visceral inflammatory manifestations. In 2011, several studies showed that a number of disorders referred to as joint contractures, muscle atrophy, microcytic anemia, and panniculitis-induced lipodystrophy (JMP) syndrome, Nakajo-Nishimura syndrome, Japanese autoinflammatory syndrome with lipodystrophy (JASL), and chronic atypical neutrophilic dermatosis with lipodystrophy and elevated temperature (CANDLE) syndrome are caused by mutations in proteasome subunit beta type 8 (PSMB8) gene, indicating that these disorders are disease phenotypes along the same disease spectrum. Key symptoms include a persistent fever (higher than 38.5 degrees Celsius), steroid-sensitive erythema nodosum-like (edematous and purpuric) plaques, long clubbed fingers, hyperhidrosis, myositis, hepatosplenomegaly, macroglossia, facial and limbs lipoatrophy, and developmental (height, weight, and IQ) retardation. Skin biopsies show immature myeloid-lineage cells with mitoses. Some patients may have joint contracture, auricular and nasal chondritis, and calcification of the basal ganglia. Acute cardiovascular event is the leading cause of death in these patients for whom life expectancy is notably reduced. Management of these patients is by palliative care. The need for steroids is very high even in combination with anti IL-1, anti IL-6 or anti-TNF treatments.

Parent group
- Proteasome-associated autoinflammatory syndrome

Classification
- Human diseases in ICD-11 classification > 20 Developmental anomalies > Multiple developmental anomalies or syndromes > LD27  Syndromes with skin or mucosal anomalies as a major feature

Cross-references
- ICD-11: LD27.6
- OMIM: 256040

References
- Almeida de Jesus A and Goldbach-Mansky R. Monogenic autoinflammatory diseases: concept and clinical manifestations. Clin Immunol 147:155-74 (2013) doi:10.1016/j.clim.2013.03.016
- Touitou I et al. The expanding spectrum of rare monogenic autoinflammatory diseases. Orphanet J Rare Dis 8:162 (2013) doi:10.1186/1750-1172-8-162
- Davila-Seijo P et al. Autoinflammatory syndromes for the dermatologist. Clin Dermatol 32:488-501 (2014) doi:10.1016/j.clindermatol.2014.02.004
